Kinetic measurements of one enzymatic reaction
Rhodococcus sp.: amidase (EC 3.5.1.4). Source: Acyl transfer activity of an amidase from Rhodococcus sp. strain R312: formation of a wide range of hydroxamic acids (PMID 9687439).
  forward direction; rate law Ping Pong Bi Bi; recombinant; pH 7, 22 °C; Km(Propionamide) 0.001 M, concentration(Hydroxylamine) 0.5 M, Km(Hydroxylamine) 0.082 M, concentration(unknown compound) 0.00165 mg/ml, kcat 192 s^-1, concentration(Propionamide) 0.1 M

Reaction: Hydroxylamine + Propionamide <-> NH3 + Propionylhydroxamic acid (SABIO-RK)